SHROOM2 (Homo sapiens): relations recorded in Comparative Toxicogenomics Database
This database curates links between chemicals and genes. Its gene-to-gene pairs are inferred by rule, often only because both genes are linked to the same chemical, so the cited papers may not show a direct effect.

SHROOM2 has its expression controlled by PPARA [PMID 19710929].
SHROOM2 has its state changed by AQP7 [PMID 11972053, 32406909]; AQP9 [PMID 11972053, 19341753, 32406909]; AS3MT [PMID 28537708, 32406909]; CTSL [PMID 23968587, 32406909]; GSTO1 [PMID 16930657, 32406909]; PNP [PMID 12928150, 19248796, 32406909]; SLCO1B1 [PMID 16479312, 32406909].
SHROOM2 is affected by 2-palmitoylglycerol [PMID 37199045]; Aflatoxin B2 alpha [PMID 30157460]; CGP 52608 [PMID 28238834]; FR900359 [PMID 37730182]; S-(1,2-dichlorovinyl)-L-cysteine [PMID 35811015]; afimoxifene [PMID 21233418]; aflatoxin B1 [PMID 21641981, 30157460]; aristolochic acid A [PMID 33212167]; arsenite(3-) [PMID 32406909]; benzo[a]pyrene [PMID 27901495, 30157460]; benzo[a]pyrene diol epoxide I [PMID 20382639]; benzo[e]pyrene [PMID 30157460]; bisphenol F [PMID 31601247]; caffeine [PMID 35688186]; calcitriol [PMID 21592394]; copper(II) sulfate [PMID 19549813]; dicrotophos [PMID 28302478]; estrogen [PMID 21233418]; fulvestrant [PMID 31601247]; lipopolysaccharide [PMID 35811015]; methapyrilene [PMID 30157460]; pirinixic acid [PMID 19710929]; propanal [PMID 26079696]; silicon dioxide [PMID 25895662]; sodium arsenite [PMID 28589171].
SHROOM2 is affected by sunitinib [PMID 31533062]; testosterone [PMID 21592394]; urethane [PMID 28818685]; valproic acid [PMID 19101580, 29154799].
SHROOM2 is in a complex with G3BP1; RORA.